Pathway figure: Schematic diagram of the interacting proteins in the Toll signaling pathway
Paper: Alcohol resistance in Drosophila is modulated by the Toll innate immune pathway. Benjamin R. Troutwine, et al. Genes Brain Behav. ;15(4):382-394. PMC4991213, Figure 1
Candidate Homo sapiens genes, from OCR of the figure and alias matching: TUBE1, NFKB1, MYD88, IRAK1

Caption: Schematic diagram of the interacting proteins in the Toll signaling pathway. An inactive Spätzle precursor is cleaved after infection and binds to the Toll receptor. Upon Toll pathway activation, Myd88, Tube, and Pelle associate with Toll, and Cactus is phosphorylated. Phosphorylation of Cactus leads to degradation of Cactus at the proteasome, which releases the inhibition of NF-κB proteins. Once released, NF-κB transcription factor family members (Dif, Dorsal) enter the nucleus and can regulate target genes.
